Protoporphyrin-IX biosynthesis in Polaromonas sp. (strain JS666 / ATCC BAA-500)

Class: Porphyrin-containing compound metabolism

Sub-pathway: 5-aminolevulinate from L-glutamyl-tRNA(Glu)
Step 1 of 2: Glutamyl-tRNA reductase, gene hemA (Bpro_0851), UniProt Q12F85, EC 1.2.1.70
  (S)-4-amino-5-oxopentanoate + tRNA(Glu) + NADP(+) = L-glutamyl-tRNA(Glu) + NADPH + H(+) [RHEA:12344]
  Evidence for the pathway: by sequence model
Step 2 of 2: Glutamate-1-semialdehyde 2,1-aminomutase, gene hemL (Bpro_1133), UniProt Q12EF7, EC 5.4.3.8
  (S)-4-amino-5-oxopentanoate = 5-aminolevulinate [RHEA:14265]
  Cofactors: pyridoxal 5'-phosphate
  Location: Cytoplasm
  Evidence for the pathway: by sequence model

Sub-pathway: coproporphyrinogen-III from 5-aminolevulinate
Step 4 of 4: Uroporphyrinogen decarboxylase, gene hemE (Bpro_4264), UniProt Q123Y6, EC 4.1.1.37
  uroporphyrinogen III + 4 H(+) = coproporphyrinogen III + 4 CO2 [RHEA:19865]
  Location: Cytoplasm
  Evidence for the pathway: by sequence model

Sub-pathway: protoporphyrinogen-IX from coproporphyrinogen-III (O2 route)
Step 1 of 1: Oxygen-dependent coproporphyrinogen-III oxidase, gene hemF (Bpro_1970), UniProt Q12C42, EC 1.3.3.3
  coproporphyrinogen III + O2 + 2 H(+) = protoporphyrinogen IX + 2 CO2 + 2 H2O [RHEA:18257]
  Cofactors: a divalent metal cation
  Location: Cytoplasm
  Evidence for the pathway: by sequence model
